zomepirac
Oryctolagus cuniculus, Comparative Toxicogenomics Database, MeSH C020549

Zomepirac results in decreased activity of protein:
- DHRS11 (PMID 30926317)
